Glucose
Mammalia, Comparative Toxicogenomics Database, MeSH D005947

Interactions in context:
- Budesonide inhibits the reaction [Glucose promotes the reaction [Clofibrate results in increased activity of [PPARA protein binds to RXRA protein]]] (PMID 18812576)
- gedunin inhibits the reaction [Glucose promotes the reaction [Clofibrate results in increased activity of PPARA protein]] (PMID 18812576)
- gedunin inhibits the reaction [Glucose promotes the reaction [Clofibrate results in increased activity of [PPARA protein binds to RXRA protein]]] (PMID 18812576)
- Glucose promotes the reaction [Clofibrate results in increased activity of PPARA protein] (PMID 18812576)
- Glucose promotes the reaction [Clofibrate results in increased activity of [PPARA protein binds to RXRA protein]] (PMID 18812576)
- Glucose results in increased activity of [PPARA protein binds to RXRA protein] (PMID 18812576)
- Pyrazinamide inhibits the reaction [Glucose promotes the reaction [Clofibrate results in increased activity of [PPARA protein binds to RXRA protein]]] (PMID 18812576)
- Tolmetin inhibits the reaction [Glucose promotes the reaction [Clofibrate results in increased activity of [PPARA protein binds to RXRA protein]]] (PMID 18812576)
